Pathway figure: Synthesis of compounds 14a-c
Paper: Design, synthesis, anti-proliferative evaluation, docking, and MD simulations studies of new thiazolidine-2,4-diones targeting VEGFR-2 and apoptosis pathway. Mohammed S. Taghour, et al. PLoS One. 2022;17(9):e0272362. PMC9506633, SF2
